Myelin repair in Alzheimer’s disease: a review of biological pathways and potential therapeutics
Myelin repair in Alzheimer’s disease: a review of biological pathways and potential therapeutics. Lauren Rose Hirschfeld, et al. Transl Neurodegener. 2022;11:47. PMC9598036, F3

A schematic expanding the canonical KEGG pathway for AD, superimposed with proposed specific modulations that may upregulate myelination based on literature search. Targets are color-coded to indicate what action, based on empirical studies covered in this review, may simultaneously (1) encourage at least part of the remyelination cascade and (2) discourage development of AD pathology simultaneously. Green indicates target activation, red indicates inhibition, and yellow indicates conflicting literature on whether activation or inhibition is beneficial. Gray targets are not relevant in the scope of this review

Candidate Homo sapiens genes, from OCR of the figure and alias matching: LINGO1, TREM2, LPL, APOE, HDL3, ARG1, ADAM10, RTN3, NCSTN, FYN, HES5, MTOR
Candidate Mus musculus genes, from OCR of the figure and alias matching: Trem2, Lpl, Apoe, Hdl3, Arg1, Adam10, Rtn3, Ncstn, Fyn, Hes5, Mtor, H1, H3
